Pathway: D-alanine biosynthesis
Organism: Corynebacterium glutamicum (strain ATCC 13032 / DSM 20300 / JCM 1318 / BCRC 11384 / CCUG 27702 / LMG 3730 / NBRC 12168 / NCIMB 10025 / NRRL B-2784 / 534)

Class: Amino-acid biosynthesis

Sub-pathway: D-alanine from L-alanine
Step 1 of 1: Alanine racemase, gene alr (Cgl0588), UniProt Q8RSU9, EC 5.1.1.1
  L-alanine = D-alanine [RHEA:20249]
  Cofactors: pyridoxal 5'-phosphate
  Evidence for the pathway: by sequence model
